# nicotinic acetylcholine receptor alpha-1
KEGG ortholog K04803
Symbol: CHRNA1

## Pathways
- Virion - Ebolavirus, Lyssavirus and Morbillivirus (map03265)
- Neuroactive ligand-receptor interaction (map04080)

## Diseases
- Congenital myasthenic syndrome (H00770)
- Multiple pterygium syndrome (H00986)

## Functional classification
- KEGG Orthology (KO) > Brite Hierarchies > Protein families: signaling and cellular processes > Ion channels
- Ion channels > Ligand-gated channels > Acetylcholine (nicotinic)

## Genes in model organisms
- Homo sapiens (human): CHRNA1
- Mus musculus (house mouse): Chrna1
- Rattus norvegicus (rat): Chrna1
- Danio rerio (zebrafish): chrna1

## Cross-references
- GO: 0004889 0015464
- TC: 1.A.9.1

## References
- Rudolf R et al. Regulation of nicotinic acetylcholine receptor turnover by MuRF1 connects muscle activity to endo/lysosomal and atrophy pathways. Age (Dordr) 35:1663-74 (2013) doi:10.1007/s11357-012-9468-9
- Schoepfer R et al. The human medulloblastoma cell line TE671 expresses a muscle-like acetylcholine receptor. Cloning of the alpha-subunit cDNA. FEBS Lett 226:235-40 (1988) PMID:3338555
